Pathway: heme O biosynthesis
Organism: Frankia alni (strain DSM 45986 / CECT 9034 / ACN14a)

Class: Porphyrin-containing compound metabolism

Sub-pathway: heme O from protoheme
Step 1 of 1: Protoheme IX farnesyltransferase, gene ctaB (FRAAL4572), UniProt Q0RH20, EC 2.5.1.141
  heme b + (2E,6E)-farnesyl diphosphate + H2O = Fe(II)-heme o + diphosphate [RHEA:28070]
  Location: Cell membrane; Multi-pass membrane protein
  Function: Converts heme B (protoheme IX) to heme O by substitution of the vinyl group on carbon 2 of heme B porphyrin ring with a hydroxyethyl farnesyl side group.
  Evidence for the pathway: by sequence model
